LRRC8D: innate immunity interactions
Curated in InnateDB. Organism: Homo sapiens.

- APP physically associates with LRRC8D (physical association). protein array, PMID 21832049